O-(S-4-amino-L-phenylalanylpantetheine-4'-phosphoryl)serine residue (cpd38309) in ModelSEED biochemistry

formula C23H37N5O9PR2S, charge 1; SMILES *[NH2+][C@@H](COP(=O)([O-])OCC(C)(C)[C@@H](O)C(=O)NCCC(=O)NCCSC(=O)[C@@H]([NH3+])Cc1ccc(N)cc1)C(*)=O

Synonyms: 4-amino-L-phenylalanyl-[CmlP-peptidyl-carrier-protein]

MetaCyc CPD-21785; ChEBI 142855

Formed in:
- ATP + p-Aminophenylalanine + a holo-[CmlP-peptidyl-carrier protein] <=> PPi + AMP + O-(S-4-amino-L-phenylalanylpantetheine-4'-phosphoryl)serine residue (rxn58059)
Consumed in:
- O2 + Donor-H2 + O-(S-4-amino-L-phenylalanylpantetheine-4'-phosphoryl)serine residue <=> H2O + Acceptor + O-(S-(2R)-2-(4-aminophenyl)-L-serylpantetheine-4'-phosphoryl)serine residue (rxn58658)